Corticosterone Methyl Oxidase I Deficiency (CMO I) (SMP0000577, PW000553)

Organism: Homo sapiens
Category: Metabolite Pathway / Disease

Description:
Corticosterone methyloxidase type I (CMO-I) deficiency, also known as 18-hydroxylase deficiency or aldosterone deficiency among other names, is a genetic disorder that is autosomally linked and caused by a defective CYP11B2 gene. This gene encodes the cytochrome P450 11B2 mitochondrial protein, also called aldosterone synthase, which is used to catalyze the conversion of 18-hydroxycorticosterone to aldosterone. This leads to a decrease in the amount of aldosterone present in the cells, which is responsible for an increased amount of salt excreted in the urine, known as salt wasting. In CMO-I deficiency, aldosterone levels are so low that they are undetectable in plasma.

Reactions:
1. Reduced adrenal ferredoxin + Cholesterol + Hydrogen Ion + Oxygen => Water + Oxidized adrenal ferredoxin + 22b-Hydroxycholesterol; catalysed by Cholesterol side-chain cleavage enzyme, mitochondrial (CYP11A1); EC 1.14.15.6; in Mitochondrion
2. Reduced adrenal ferredoxin + Hydrogen Ion + 22b-Hydroxycholesterol + Oxygen => Water + Oxidized adrenal ferredoxin + 20a,22b-Dihydroxycholesterol; catalysed by Cholesterol side-chain cleavage enzyme, mitochondrial (CYP11A1); EC 1.14.15.6; in Mitochondrion
3. 2 Reduced adrenal ferredoxin + 2 Hydrogen Ion + 20a,22b-Dihydroxycholesterol + Oxygen => Pregnenolone + 2 Water + 2 Oxidized adrenal ferredoxin + 4-Methylpentanal; catalysed by Cholesterol side-chain cleavage enzyme, mitochondrial (CYP11A1); EC 1.14.15.6; in Mitochondrion
4. Pregnenolone + NAD => NADH + Progesterone + Hydrogen Ion; catalysed by 3 beta-hydroxysteroid dehydrogenase/Delta 5-->4-isomerase type 1 (HSD3B1); in Endoplasmic Reticulum Membrane
5. Transport: Progesterone [Endoplasmic Reticulum] => Progesterone [Cytoplasm]
6. Reduced adrenal ferredoxin + Progesterone + Oxygen => 11b-Hydroxyprogesterone + Water + Oxidized adrenal ferredoxin; catalysed by Cytochrome P450 11B2, mitochondrial (CYP11B2); in Mitochondrion
7. Hydrogen Ion + NADPH + Progesterone <=> 5a-Pregnane-3,20-dione + NADP; catalysed by 3-oxo-5-beta-steroid 4-dehydrogenase (AKR1D1); EC 1.3.1.3; in Cytoplasm
8. Reduced adrenal ferredoxin + Cholesterol + Hydrogen Ion + Oxygen => Water + Oxidized adrenal ferredoxin + 20α-Hydroxycholesterol; catalysed by Cholesterol side-chain cleavage enzyme, mitochondrial (CYP11A1); EC 1.14.15.6; in Mitochondrion
9. 20α-Hydroxycholesterol + Reduced adrenal ferredoxin + Hydrogen Ion + Oxygen => Water + Oxidized adrenal ferredoxin + 20a,22b-Dihydroxycholesterol; catalysed by Cholesterol side-chain cleavage enzyme, mitochondrial (CYP11A1); EC 1.14.15.6; in Mitochondrion
10. 20α-Hydroxycholesterol + NADPH + Hydrogen Ion + Oxygen => Water + 17a,20a-Dihydroxycholesterol + NADP; catalysed by Steroid 17-alpha-hydroxylase/17,20 lyase (CYP17A1); in Mitochondrion
11. Reduced adrenal ferredoxin + Hydrogen Ion + 17a,20a-Dihydroxycholesterol + Oxygen => Water + Oxidized adrenal ferredoxin + 4-Methylpentanal + 17a-Hydroxypregnenolone; catalysed by Cholesterol side-chain cleavage enzyme, mitochondrial (CYP11A1); EC 1.14.15.6; in Mitochondrion
12. Oxygen + NADPH + 17a-Hydroxypregnenolone + Hydrogen Ion <=> Water + 17α,21-Dihydroxypregnenolone + NADP; catalysed by Steroid 21-hydroxylase (CYP21A2); EC 1.14.99.10; in Endoplasmic Reticulum Membrane
13. NAD + 17α,21-Dihydroxypregnenolone => NADH + Cortexolone + Hydrogen Ion; catalysed by 3 beta-hydroxysteroid dehydrogenase/Delta 5-->4-isomerase type 1 (HSD3B1); in Endoplasmic Reticulum Membrane
14. Cortexolone + Reduced adrenal ferredoxin + Oxygen => Cortisol + Water + Oxidized adrenal ferredoxin; catalysed by Cytochrome P450 11B1, mitochondrial (CYP11B1); EC 1.14.15.4; in Mitochondrion
15. Cortisol + NADP => Cortisone + NADPH + Hydrogen Ion; catalysed by Corticosteroid 11-beta-dehydrogenase isozyme 2 (HSD11B2); EC 1.1.1.-; in Endoplasmic Reticulum Membrane
16. NADH + Cortisol + Hydrogen Ion <=> NAD + 11b,17a,21-Trihydroxypreg-nenolone; catalysed by 3 beta-hydroxysteroid dehydrogenase/Delta 5-->4-isomerase type 2 (HSD3B2); in Endoplasmic Reticulum Membrane
17. Reduced adrenal ferredoxin + 17α,21-Dihydroxypregnenolone + Oxygen => Water + Oxidized adrenal ferredoxin + 11b,17a,21-Trihydroxypreg-nenolone; catalysed by Cytochrome P450 11B1, mitochondrial (CYP11B1); EC 1.14.15.4; in Mitochondrion
18. NAD + 17a-Hydroxypregnenolone => NADH + 17-Hydroxyprogesterone + Hydrogen Ion; catalysed by 3 beta-hydroxysteroid dehydrogenase/Delta 5-->4-isomerase type 1 (HSD3B1); in Endoplasmic Reticulum Membrane
19. Reduced adrenal ferredoxin + 17-Hydroxyprogesterone + Oxygen => Water + Oxidized adrenal ferredoxin + 21-Deoxycortisol; catalysed by Cytochrome P450 11B1, mitochondrial (CYP11B1); EC 1.14.15.4; in Mitochondrion
20. Tetrahydrocorticosterone + NADP <=> 11b,21-Dihydroxy-5b-pregnane-3,20-dione + NADPH; catalysed by Aldo-keto reductase family 1 member C4 (AKR1C4); in Cytoplasm
21. 3a-Hydroxy-5b-pregnane-20-one + NADP <=> Hydrogen Ion + 5a-Pregnane-3,20-dione + NADPH; catalysed by Aldo-keto reductase family 1 member C4 (AKR1C4); in Cytoplasm
22. 11b,21-Dihydroxy-3,20-oxo-5b-pregnan-18-al + NADP => Aldosterone + NADPH; catalysed by 3-oxo-5-beta-steroid 4-dehydrogenase (AKR1D1); EC 1.3.1.3; in Cytoplasm
23. Tetrahydrocortisol + NADP <=> Hydrogen Ion + Dihydrocortisol + NADPH; catalysed by Aldo-keto reductase family 1 member C4 (AKR1C4); in Cytoplasm
24. Dihydrocortisol + NADP <=> Hydrogen Ion + Cortisol + NADPH; catalysed by 3-oxo-5-beta-steroid 4-dehydrogenase (AKR1D1); EC 1.3.1.3; in Cytoplasm
25. 11b,21-Dihydroxy-3,20-oxo-5b-pregnan-18-al + NADPH => 3a,11b,21-Trihydroxy-20-oxo-5b-pregnan-18-al + NADP; catalysed by Aldo-keto reductase family 1 member C4 (AKR1C4); in Cytoplasm
26. Tetrahydrocortisone + NADP <=> Hydrogen Ion + 17a,21-Dihydroxy-5b-pregnane-3,11,20-trione + NADPH; catalysed by Aldo-keto reductase family 1 member C4 (AKR1C4); in Cytoplasm
27. 17a,21-Dihydroxy-5b-pregnane-3,11,20-trione + NADP <=> Hydrogen Ion + Cortisone + NADPH; catalysed by 3-oxo-5-beta-steroid 4-dehydrogenase (AKR1D1); EC 1.3.1.3; in Cytoplasm
28. Tetrahydrocorticosterone + NADP => 3a,21-Dihydroxy-5b-pregnane-11,20-dione + NADPH + Hydrogen Ion; catalysed by Corticosteroid 11-beta-dehydrogenase isozyme 1 (HSD11B1); EC 1.1.1.146; in Endoplasmic Reticulum Membrane
29. 3a,21-Dihydroxy-5b-pregnane-11,20-dione + NADP => 21-Hydroxy-5b-pregnane-3,11,20-trione + Hydrogen Ion + NADPH; catalysed by Aldo-keto reductase family 1 member C4 (AKR1C4); in Cytoplasm
30. 21-Deoxycortisol + Oxygen + Reduced acceptor => Water + Acceptor + Cortisol; catalysed by Steroid 21-hydroxylase (CYP21A2); EC 1.14.99.10; in Endoplasmic Reticulum Membrane
31. Water + 21-Deoxycortisol + Acceptor => Oxygen + Reduced acceptor + 11b-Hydroxyprogesterone; catalysed by Steroid 17-alpha-hydroxylase/17,20 lyase (CYP17A1); in Endoplasmic Reticulum Membrane
32. Oxygen + Reduced acceptor + 11b-Hydroxyprogesterone => Water + Corticosterone + Acceptor; catalysed by Steroid 21-hydroxylase (CYP21A2); EC 1.14.99.10; in Endoplasmic Reticulum Membrane
33. Corticosterone => 11b,21-Dihydroxy-5b-pregnane-3,20-dione; spontaneous; in Cytoplasm
34. Reduced adrenal ferredoxin + Oxygen + Corticosterone => Water + Oxidized adrenal ferredoxin + 18-Hydroxycorticosterone; catalysed by Cytochrome P450 11B1, mitochondrial (CYP11B1); EC 1.14.15.4; in Mitochondrion
35. Reduced adrenal ferredoxin + 18-Hydroxycorticosterone + Oxygen => 2 Water + Oxidized adrenal ferredoxin + Aldosterone; catalysed by Cytochrome P450 11B2, mitochondrial (CYP11B2); in Mitochondrion
36. Corticosterone + NADP => 11-Dehydrocorticosterone + NADPH; catalysed by Corticosteroid 11-beta-dehydrogenase isozyme 2 (HSD11B2); EC 1.1.1.-; in Endoplasmic Reticulum
37. 11-Dehydrocorticosterone => 21-Hydroxy-5b-pregnane-3,11,20-trione; spontaneous; in Cytoplasm
38. Oxygen + Progesterone + Reduced acceptor => Water + 17-Hydroxyprogesterone + Acceptor; catalysed by Steroid 17-alpha-hydroxylase/17,20 lyase (CYP17A1); in Endoplasmic Reticulum Membrane
39. Oxygen + 17-Hydroxyprogesterone + Reduced acceptor => Water + Acceptor + Cortexolone; catalysed by Steroid 21-hydroxylase (CYP21A2); EC 1.14.99.10; in Endoplasmic Reticulum Membrane
40. Oxygen + Progesterone + Reduced acceptor => Water + Acceptor + Deoxycorticosterone; catalysed by Steroid 21-hydroxylase (CYP21A2); EC 1.14.99.10; in Endoplasmic Reticulum Membrane
41. Reduced adrenal ferredoxin + Deoxycorticosterone + Oxygen => Water + Oxidized adrenal ferredoxin + Corticosterone; catalysed by Cytochrome P450 11B1, mitochondrial (CYP11B1); EC 1.14.15.4; in Mitochondrion
42. Oxygen + Pregnenolone + Reduced acceptor => Water + Acceptor + 21-Hydroxypregnenolone; catalysed by Steroid 21-hydroxylase (CYP21A2); EC 1.14.99.10; in Endoplasmic Reticulum Membrane
43. NAD + 21-Hydroxypregnenolone => NADH + Deoxycorticosterone + Hydrogen Ion; catalysed by 3 beta-hydroxysteroid dehydrogenase/Delta 5-->4-isomerase type 1 (HSD3B1); in Endoplasmic Reticulum Membrane
44. Oxygen + Pregnenolone + Reduced acceptor => Water + Acceptor + 17a-Hydroxypregnenolone; catalysed by Steroid 17-alpha-hydroxylase/17,20 lyase (CYP17A1); in Endoplasmic Reticulum Membrane

Linked pathways:
Steroid Biosynthesis (SMP0000023) via Cholesterol

Proteins:
Steroid 21-hydroxylase (CYP21A2, P08686); Cytochrome P450 11B1, mitochondrial (CYP11B1, P15538); Cholesterol side-chain cleavage enzyme, mitochondrial (CYP11A1, P05108); Corticosteroid 11-beta-dehydrogenase isozyme 2 (HSD11B2, P80365); Corticosteroid 11-beta-dehydrogenase isozyme 1 (HSD11B1, P28845); Reduced adrenal ferredoxin; Oxidized adrenal ferredoxin; Steroid 17-alpha-hydroxylase/17,20 lyase (CYP17A1, P05093); 3-oxo-5-beta-steroid 4-dehydrogenase (AKR1D1, P51857); 3 beta-hydroxysteroid dehydrogenase/Delta 5-->4-isomerase type 1 (HSD3B1, P14060); 3 beta-hydroxysteroid dehydrogenase/Delta 5-->4-isomerase type 2 (HSD3B2, P26439); Cytochrome P450 11B2, mitochondrial (CYP11B2, P19099); Aldo-keto reductase family 1 member C4 (AKR1C4, P17516)

Metabolites:
11-Dehydrocorticosterone; 11b,17a,21-Trihydroxypreg-nenolone; 11b,21-Dihydroxy-3,20-oxo-5b-pregnan-18-al; 11b,21-Dihydroxy-5b-pregnane-3,20-dione; 11b-Hydroxyprogesterone; 17-Hydroxyprogesterone; 17a,20a-Dihydroxycholesterol; 17a,21-Dihydroxy-5b-pregnane-3,11,20-trione; 17a-Hydroxypregnenolone; 17α,21-Dihydroxypregnenolone; 18-Hydroxycorticosterone; 20a,22b-Dihydroxycholesterol; 20α-Hydroxycholesterol; 21-Deoxycortisol; 21-Hydroxy-5b-pregnane-3,11,20-trione; 21-Hydroxypregnenolone; 22b-Hydroxycholesterol; 3a,11b,21-Trihydroxy-20-oxo-5b-pregnan-18-al; 3a,21-Dihydroxy-5b-pregnane-11,20-dione; 3a-Hydroxy-5b-pregnane-20-one; 4-Methylpentanal; 5a-Pregnane-3,20-dione; Acceptor; Aldosterone; Cholesterol; Cortexolone; Corticosterone; Cortisol; Cortisone; Deoxycorticosterone; Dihydrocortisol; Hydrogen Ion; NAD; NADH; NADP; NADPH; Oxygen; Pregnenolone; Progesterone; Reduced acceptor; Tetrahydrocorticosterone; Tetrahydrocortisol; Tetrahydrocortisone; Water

References:
PMID 7852500, PMID 27125267, PMID 3061784, PMID 13092959, PMID 23770321, PMID 1654556, PMID 1944596, PMID 29162485, PMID 9226548, PMID 6282849, PMID 8274401, PMID 7650035, PMID 7626489, PMID 20522910, PMID 18407998, PMID 18848863, PMID 1594605, PMID 1346492, PMID 8439335, PMID 7903314, PMID 2022736